Pathway: 1,4-dihydroxy-2-naphthoate biosynthesis
Organism: Nostoc punctiforme (strain ATCC 29133 / PCC 73102)

Class: Quinol/quinone metabolism

Sub-pathway: 1,4-dihydroxy-2-naphthoate from chorismate
Step 7 of 7: 1,4-dihydroxy-2-naphthoyl-CoA hydrolase, gene Npun_F6457, UniProt B2IZ83, EC 3.1.2.28
  1,4-dihydroxy-2-naphthoyl-CoA + H2O = 1,4-dihydroxy-2-naphthoate + CoA + H(+) [RHEA:26309]
  Evidence for the pathway: by sequence model
